Organism: Homo sapiens
Source: DisGeNet, disease

Members (2):
ATM, CCND1

Category: Malignant lymphoma - lymphocytic, intermediate differentiation